Organism: not recorded

Reactions catalysed
Glyoxylic acid + L-Glutamic acid => Glycine + Oxoglutaric acid

Enzyme or complex: Hop-interacting protein THI032 (Solyc12g099930.1, UniProt G8Z261)